marformycin A, marformycin B, marformycin C, marformycin D and 2 more biosynthetic gene cluster from Streptomyces drozdowiczii (MIBiG BGC0001214)

Organism: Streptomyces drozdowiczii (NCBI taxon 202862)
Biosynthetic class: NRPS, Type I
Locus: KP715145.1
Annotation: completeness unknown, quality questionable.

Compounds
marformycin A: C43H68N8O10, 856.5058 Da; SMILES [H][C@@]12CCCNN1C(=O)[C@]([H])(NC(=O)[C@@H](CC1=CC=C(OC)C=C1)NC(=O)[C@@H](NC(=O)[C@@H](NC=O)C(C)C)[C@@H](C)OC(=O)[C@H](C(C)C)N(C)C(=O)[C@H](CC(C)C)NC2=O)[C@@H](C)CC; bioactivity: antibacterial; database ids npatlas:NPA013954
marformycin B: C44H70N8O10, 870.5215 Da; SMILES [H][C@@]12CCCNN1C(=O)[C@]([H])(NC(=O)[C@@H](CC1=CC=C(OC)C=C1)NC(=O)[C@@H](NC(=O)[C@@H](NC=O)[C@H](C)CC)[C@@H](C)OC(=O)[C@H](C(C)C)N(C)C(=O)[C@H](CC(C)C)NC2=O)[C@@H](C)CC; bioactivity: antibacterial; database ids npatlas:NPA014097
marformycin C: C43H68N8O11, 872.5008 Da; SMILES [H][C@@]12C[C@H](O)CNN1C(=O)[C@H](NC(=O)[C@@H](CC1=CC=C(OC)C=C1)NC(=O)[C@@H](NC(=O)[C@@H](NC=O)[C@H](C)CC)[C@@H](C)OC(=O)[C@H](C(C)C)N(C)C(=O)[C@H](CC(C)C)NC2=O)C(C)C; bioactivity: antibacterial; database ids npatlas:NPA013011
marformycin D: C44H70N8O11, 886.5164 Da; SMILES [H][C@@]12C[C@H](O)CNN1C(=O)[C@]([H])(NC(=O)[C@@H](CC1=CC=C(OC)C=C1)NC(=O)[C@@H](NC(=O)[C@@H](NC=O)[C@H](C)CC)[C@@H](C)OC(=O)[C@H](C(C)C)N(C)C(=O)[C@H](CC(C)C)NC2=O)[C@@H](C)CC; bioactivity: antibacterial; database ids npatlas:NPA017989
marformycin E: C42H66N8O11, 858.4851 Da; SMILES [H][C@@]12C[C@H](O)CNN1C(=O)[C@H](NC(=O)[C@@H](CC1=CC=C(OC)C=C1)NC(=O)[C@@H](NC(=O)[C@@H](NC=O)C(C)C)[C@@H](C)OC(=O)[C@H](C(C)C)N(C)C(=O)[C@H](CC(C)C)NC2=O)C(C)C; bioactivity: antibacterial; database ids npatlas:NPA01180
marformycin F: C42H66N8O10, 842.4902 Da; SMILES [H][C@@]12CCCNN1C(=O)[C@H](NC(=O)[C@@H](CC1=CC=C(OC)C=C1)NC(=O)[C@@H](NC(=O)[C@@H](NC=O)C(C)C)[C@@H](C)OC(=O)[C@H](C(C)C)N(C)C(=O)[C@H](CC(C)C)NC2=O)C(C)C; bioactivity: antibacterial; database ids npatlas:NPA013157

Genes, in cluster order
AJV88371.1 (503 aa, + strand): hypothetical protein
AJV88372.1 (321 aa, + strand): nucleotide-binding protein
AJV88373.1 (197 aa, - strand): MfnA. predicted role: biosynthetic, additional
AJV88374.1 (240 aa, - strand): MfnB. predicted role: biosynthetic, additional; domains Abhydrolase_6, PF00561
AJV88375.1 (3669 aa, + strand): MfnC. predicted role: biosynthetic; domain order Condensation_Starter - AMP-binding - PCP - Condensation_LCL - AMP-binding - PCP - Condensation_LCL - AMP-binding - PCP - Epimerization - TIGR01720
AJV88376.1 (1538 aa, + strand): MfnD. predicted role: biosynthetic; domain order NRPS-COM_Nterm - Condensation_DCL - AMP-binding - PCP - Epimerization - TIGR01720
AJV88377.1 (3633 aa, + strand): MfnE. predicted role: biosynthetic; domain order NRPS-COM_Nterm - Condensation_DCL - PCP - Condensation_LCL - AMP-binding - PCP - Condensation_LCL - AMP-binding - nMT - PCP - Thioesterase
AJV88378.1 (75 aa, + strand): MfnF. predicted role: biosynthetic, additional
AJV88379.1 (375 aa, + strand): MfnG. predicted role: biosynthetic, additional
AJV88380.1 (116 aa, + strand): MfnH. predicted role: biosynthetic, additional; domains PF07366
AJV88381.1 (431 aa, + strand): MfnI. predicted role: biosynthetic, additional; domains Orn_monoox, Pyr_redox_2
AJV88382.1 (218 aa, + strand): MfnJ. predicted role: biosynthetic, additional; domains KtzT
AJV88383.1 (534 aa, + strand): MfnK. predicted role: biosynthetic, additional; domain order AMP-binding
AJV88384.1 (90 aa, + strand): MfnL. predicted role: biosynthetic, additional; domain order PCP
AJV88385.1 (241 aa, + strand): MfnM
AJV88386.1 (424 aa, + strand): MfnN. predicted role: biosynthetic, additional; domains p450
AJV88387.1 (373 aa, + strand): MfnO. domain order Aminotran_4
AJV88388.1 (130 aa, + strand): MfnP
AJV88389.1 (126 aa, - strand): MfnQ
AJV88390.1 (548 aa, + strand): MfnR. predicted role: transport
AJV88391.1 (160 aa, - strand): transposase
AJV88392.1 (171 aa, + strand): transposase
AJV88393.1 (56 aa, + strand): ATP/GTP-binding protein
AJV88394.1 (44 aa, + strand): hypothetical protein

Assembly line
Modules named Unk have no recorded position, so they may be out of order or listed twice.
Module Unk01 on AJV88375.1 (NRPS type1): adenylation selecting valine, allo-isoleucine [Structure-based inference; Sequence-based prediction]
Module Unk02 on AJV88375.1 (NRPS type1): adenylation selecting threonine [Structure-based inference; Sequence-based prediction]
Module Unk03 on AJV88375.1 (NRPS type1): adenylation selecting tyrosine [Structure-based inference; Sequence-based prediction]
Module Unk04 on AJV88376.1 (NRPS type1): adenylation selecting valine, allo-isoleucine [Structure-based inference; Sequence-based prediction; Knock-out studies]
Module Unk05 on AJV88377.1 (NRPS type1): adenylation selecting leucine [Structure-based inference; Sequence-based prediction]
Module Unk06 on AJV88377.1 (NRPS type1): adenylation selecting valine [Structure-based inference; Sequence-based prediction]
Module Unk07 on AJV88383.1 (NRPS type1): adenylation selecting piperazic acid [Structure-based inference; Sequence-based prediction]

References: PMID 25746634